Relations of Homo sapiens FRG1 in Comparative Toxicogenomics Database, through Pathway Commons
Pathway Commons computed the links between genes from records about chemicals. Many just mean that two genes share a chemical or a treatment in the cited papers.

FRG1 has its state changed by AQP7 [PMID 11972053, 32406909]; AQP9 [PMID 11972053, 19341753, 32406909]; AS3MT [PMID 28537708, 32406909]; CTSL [PMID 23968587, 32406909]; GSTO1 [PMID 16930657, 32406909]; OGA; PNP [PMID 12928150, 19248796, 32406909]; SLCO1B1 [PMID 16479312, 32406909].
FRG1 is affected by Copper [PMID 24690739]; aflatoxin B1 [PMID 27153756]; arsenite(3-) [PMID 32406909]; bisphenol A [PMID 29275510, 33221593]; cyclosporin A [PMID 25562108]; dicrotophos [PMID 28302478]; disulfiram [PMID 24690739]; doxorubicin [PMID 29803840]; enzyme inhibitor [PMID 23301498]; ethyl methanesulfonate [PMID 23649840]; formaldehyde [PMID 23649840]; gold molecular entity [PMID 34973136]; ivermectin [PMID 32959892]; methyl methanesulfonate [PMID 23649840, 26011545]; ozone [PMID 35430440]; potassium chromate [PMID 22714537]; ribonucleotide; temozolomide [PMID 31758290]; urethane [PMID 28818685]; valproic acid [PMID 25979313, 29154799]; volatile organic compound [PMID 20823639].
FRG1 is in a complex with G3BP1.